RHEA:50992: thromboxane B2(out) = thromboxane B2(in)

Left side:
- thromboxane B2 [thromboxane B2(1−)] (outside): CHEBI:90696; formula C20H33O6, charge -1; SMILES CCCCC[C@H](O)/C=C/[C@H]1OC(O)C[C@H](O)[C@@H]1C/C=C\CCCC(=O)[O-]
Right side:
- thromboxane B2 [thromboxane B2(1−)] (inside): CHEBI:90696; formula C20H33O6, charge -1; SMILES CCCCC[C@H](O)/C=C/[C@H]1OC(O)C[C@H](O)[C@@H]1C/C=C\CCCC(=O)[O-]
Reaction SMILES (left to right): CCCCC[C@H](O)/C=C/[C@H]1OC(O)C[C@H](O)[C@@H]1C/C=C\CCCC(=O)[O-]>>CCCCC[C@H](O)/C=C/[C@H]1OC(O)C[C@H](O)[C@@H]1C/C=C\CCCC(=O)[O-]
Status: approved, transport across a membrane, chemically balanced.

Enzymes curated in Swiss-Prot (1 proteins, 1 organisms):
- Homo sapiens (Human): SLCO1B1, Solute carrier organic anion transporter family member 1B1 (Q9Y6L6; experimental; PMID:10358072)

Literature: PMID:10358072, PMID:8787677
